SynGO synapse annotation of Pacsin1
Organism: Mus musculus
Type: Gene Ontology causal activity model
Rationale: The authors use light microscopy to localize syndapin/PACSIN in mouse photoreceptor cells. The protein is found in the synaptic layers of the retina in close proximity to the synaptic ribbon, the release site in these neurons. Figure 5 uses standard confocal microscopy and figure 6 uses super resolution SIM microscopy. 15/11/2017 Pim - For PMID:23785143 I allow annotation to term 'presynaptic endocytic zone' because the authors claim this as an experimental finding. The title states "A local, periactive zone endocytic machinery at photoreceptor synapses in close vicinity to synaptic ribbons". Experimental description: From legend to figure 5, "Distribution of amphiphysin and syndapin in photoreceptor ribbon synapses at high resolution (conventional imaging). A, B, The 0.5 μm thin sections of the mouse retina..."
Gene products: Pacsin1

Annotated activities:
1. activity of Pacsin1 [confocal microscopy, immunodetection assay, super-resolution microscopy: PMID 23785143]
   occurs in: presynaptic endocytic zone (part of photoreceptor ribbon synapse) [PMID 23785143]